Toll-like receptor 4 (TLR4) antagonists as potential therapeutics for intestinal inflammation
Toll-like receptor 4 (TLR4) antagonists as potential therapeutics for intestinal inflammation. Janine S. Y. Tam, et al. Indian J Gastroenterol. 2021 Mar 5 :1-17. PMC7934812, F2

Toll-like receptor 4 activation by damage-associated molecular patterns from tissue damage leads to a downstream signalling pathway, which induces inflammatory gene expression. DAMPs Damage-associated molecular patterns, TLR Toll-like receptor, TRAM TRIF-related adaptor molecule, TRIF TIR -domain–containing adaptor protein inducing interferon-β, TIRAP TIR domain–containing adaptor protein, MyD88 Myeloid differentiation primary-response protein 88, IKK Inhibitor of NF-κB-kinase complex, IRF3 Interferon regulatory transcription factor 3, NF-κB Nuclear factor-kappaB, IL Interleukin

Automatic matches of the figure's words to Homo sapiens gene names (unchecked): TLR4, TIRAP, MYD88, TRAF6, IRF3, IL1B
